Relations between molecules in a Homo sapiens pathway from PathBank.
These relations were computed from reaction records, so a cited paper may support only one of the underlying steps.

Each of F13A1, F13B changes the state of FGA, FGB, FGG.
vitamin K epoxide is consumed under control of GGCX; VKORC1 [PMID 23928358, 29581108].
vitamin K epoxide is used to produce phylloquinone.
Each of GGCX, VKORC1 controls production of phylloquinone.
Found in complexes with one another: FGA, FGB, FGG [PMID 19296670].
Found in complexes with one another: F13A1, F13B [PMID 12524220, 14681455, 27363989].
Found in complexes with one another: F3, F7 [PMID 7662667, 12787023].
Found in complexes with one another: F8, F9.

Genes (11): F13A1, F13B, F3, F7, F8, F9, FGA, FGB, FGG, GGCX, VKORC1
Small molecules (2): phylloquinone; vitamin K epoxide

Pathway: Ardeparin Action Pathway